Thymidine
organism not stated, Comparative Toxicogenomics Database, MeSH D013936

Effects on cell and tissue processes:
- Thymidine metabolite results in decreased DNA-templated DNA replication maintenance of fidelity (PMID 27002924)
